Complex: Fatty-acyl-CoA synthase
Organism: Schizosaccharomyces pombe 972h-
Complex Portal accession: CPX-26505
Also called: FAS; Fatty acid synthase complex; holo-[acyl-carrier-protein] synthase complex; acyl-CoA:malonyl-CoA C-acyltransferase (decarboxylating, oxoacyl- and enoyl- reducing)
Assembly: Heterododecamer

Catalyzes the formation of long-chain fatty acids from acetyl-CoA, malonyl-CoA and NADPH. Consists of a multifunctional enzyme composed of two non-identical alpha and beta subunits which are organized in an alpha6beta6 complex with 6 sites of fatty acid synthesis. The alpha subunit, FAS2, contains domains for acyl carrier protein, 3-oxoacyl-[acyl-carrier-protein] reductase, and 3-oxoacyl-[acyl-carrier-protein] synthase. The beta subunit, FAS 1, contains domains for [acyl-carrier-protein] acetyltransferase and malonyltransferase, S-acyl fatty acid synthase thioesterase, enoyl-[acyl-carrier-protein] reductase, and 3-hydroxypalmitoyl-[acyl-carrier-protein] dehydratase.

Properties: Three protomeric units of alpha2beta2 are arrangedin a barrel-shaped cage architecture. Each of the six fatty acid synthesizing centres are composed of two complementary half-alpha subunits and a beta subunit. The heterododecameric complex is composed of a symmetrical alpha hexamer and two C3-symmetrical trimers.

Gene Ontology: phosphopantetheine binding (GO:0031177); fatty acid synthase complex (GO:0005835); fatty-acyl-CoA synthase activity (GO:0004321); long-chain fatty acid biosynthetic process (GO:0042759)

Components:
fas2 (Fatty acid synthase subunit alpha, UniProt Q10289), 6 copies
fas1 (Fatty acid synthase subunit beta, UniProt Q9UUG0), 6 copies

Evidence: biological system reconstruction evidence based on inference from background scientific knowledge used in manual assertion (ECO:0005547)
References: PMID 9693066